Akr1c13 (MGI:MGI:1351662)
GO-CAM causal activity model. Organism: Mus musculus.

Annotated activities:
- Akr1c13 has alcohol dehydrogenase (NADP+) activity [PMID 10526179]
- Akr1c13 acts causally upstream of or within xenobiotic metabolic process [PMID 10526179]